Type: phenotype
Organism: Homo sapiens

Curated causal relations that act on it:
- Fibrin (complex: Fibrinogen) up-regulates [this phenotype] by binding.
  Evidence (PMID 18544683; Homo sapiens, blood plasma): A fibrin clot is the final product of the blood clotting cascade. Thrombin catalyzes release of fibrinopeptide A from fibrinogen to create fibrin monomers, which then aggregate to protofibrils. Proteolytic release of fibrinopeptide B by thrombin permits lateral protofibril aggregation, resulting in a three-dimensional fibrin gel. Fibrin clots were formed as described for turbidity experiments, in which the fibrinogen, calcium, and polyP (when included) were preincubated for 15 minutes before adding thrombin.

Regulated entity: Fibrin_clot_formation
Identifier: SIGNOR-PH153